A biochemical reaction

[Equation]
S-Adenosyl-L-methionine + Tetracenomycin B3 <=> S-Adenosyl-L-homocysteine + Tetracenomycin B2

[Compounds]
S-Adenosyl-L-methionine (C00019, C15H22N6O5S)
S-Adenosyl-L-homocysteine (C00021, C14H20N6O5S)
Tetracenomycin B3 (C12369, C21H14O8)
Tetracenomycin B2 (C12378, C22H16O8)

[Substrate-product pairs]
S-Adenosyl-L-methionine / S-Adenosyl-L-homocysteine (RC00003)
Tetracenomycin B3 / Tetracenomycin B2 (RC00460)

[Pathways]
Biosynthesis of type II polyketide products (map01057)
Metabolic pathways (map01100)
Biosynthesis of secondary metabolites (map01110)

[Modules]
Tetracenomycin C/8-demethyltetracenomycin C biosynthesis, tetracenomycin F2 => tetracenomycin C/8-demethyltetracenomycin C (M00783)

This reaction is S-adenosyl-L-methionine:tetracenomycin-B3 O-methyltransferase.
KEGG reaction R06713

[Enzymes]
(EC 2.1.1.-)

[Orthologs]
O-methyltransferase (tcmP, elmP, K15971)
